Pathway: chorismate biosynthesis
Organism: Schizosaccharomyces pombe (strain 972 / ATCC 24843) (Fission yeast)

Class: Metabolic intermediate biosynthesis

Sub-pathway: chorismate from D-erythrose 4-phosphate and phosphoenolpyruvate
Step 1 of 7: Putative phospho-2-dehydro-3-deoxyheptonate aldolase, gene SPAC24H6.10c, UniProt Q09755, EC 2.5.1.54
  D-erythrose 4-phosphate + phosphoenolpyruvate + H2O = 7-phospho-2-dehydro-3-deoxy-D-arabino-heptonate + phosphate [RHEA:14717]
  Location: Cytoplasm
  Function: Stereospecific condensation of phosphoenolpyruvate (PEP) and D-erythrose-4-phosphate (E4P) giving rise to 3-deoxy-D-arabino-heptulosonate-7-phosphate (DAHP).
Step 1 of 7: Phospho-2-dehydro-3-deoxyheptonate aldolase, tyrosine-inhibited, gene aro4, UniProt Q9UT09, EC 2.5.1.54
  D-erythrose 4-phosphate + phosphoenolpyruvate + H2O = 7-phospho-2-dehydro-3-deoxy-D-arabino-heptonate + phosphate [RHEA:14717]
  Location: Cytoplasm. Nucleus
  Function: Stereospecific condensation of phosphoenolpyruvate (PEP) and D-erythrose-4-phosphate (E4P) giving rise to 3-deoxy-D-arabino-heptulosonate-7-phosphate (DAHP).
Step 2 of 7: Pentafunctional AROM polypeptide, gene aro1, UniProt Q9P7R0, EC 4.2.3.4, 2.5.1.19, 2.7.1.71, 4.2.1.10, 1.1.1.25
  7-phospho-2-dehydro-3-deoxy-D-arabino-heptonate = 3-dehydroquinate + phosphate [RHEA:21968]
  3-dehydroquinate = 3-dehydroshikimate + H2O [RHEA:21096]
  shikimate + NADP(+) = 3-dehydroshikimate + NADPH + H(+) [RHEA:17737]
  shikimate + ATP = 3-phosphoshikimate + ADP + H(+) [RHEA:13121]
  3-phosphoshikimate + phosphoenolpyruvate = 5-O-(1-carboxyvinyl)-3-phosphoshikimate + phosphate [RHEA:21256]
  Cofactors: Zn(2+)
  Location: Cytoplasm
  Evidence for the pathway: by sequence model
Step 3 of 7: Pentafunctional AROM polypeptide, gene aro1, UniProt Q9P7R0, EC 4.2.3.4, 2.5.1.19, 2.7.1.71, 4.2.1.10, 1.1.1.25
  7-phospho-2-dehydro-3-deoxy-D-arabino-heptonate = 3-dehydroquinate + phosphate [RHEA:21968]
  3-dehydroquinate = 3-dehydroshikimate + H2O [RHEA:21096]
  shikimate + NADP(+) = 3-dehydroshikimate + NADPH + H(+) [RHEA:17737]
  shikimate + ATP = 3-phosphoshikimate + ADP + H(+) [RHEA:13121]
  3-phosphoshikimate + phosphoenolpyruvate = 5-O-(1-carboxyvinyl)-3-phosphoshikimate + phosphate [RHEA:21256]
  Cofactors: Zn(2+)
  Location: Cytoplasm
  Function: The AROM polypeptide catalyzes 5 consecutive enzymatic reactions in prechorismate polyaromatic amino acid biosynthesis.
  Evidence for the pathway: by sequence model
Step 4 of 7: Pentafunctional AROM polypeptide, gene aro1, UniProt Q9P7R0, EC 4.2.3.4, 2.5.1.19, 2.7.1.71, 4.2.1.10, 1.1.1.25
  7-phospho-2-dehydro-3-deoxy-D-arabino-heptonate = 3-dehydroquinate + phosphate [RHEA:21968]
  3-dehydroquinate = 3-dehydroshikimate + H2O [RHEA:21096]
  shikimate + NADP(+) = 3-dehydroshikimate + NADPH + H(+) [RHEA:17737]
  shikimate + ATP = 3-phosphoshikimate + ADP + H(+) [RHEA:13121]
  3-phosphoshikimate + phosphoenolpyruvate = 5-O-(1-carboxyvinyl)-3-phosphoshikimate + phosphate [RHEA:21256]
  Cofactors: Zn(2+)
  Location: Cytoplasm
  Evidence for the pathway: by sequence model
Step 5 of 7: Pentafunctional AROM polypeptide, gene aro1, UniProt Q9P7R0, EC 4.2.3.4, 2.5.1.19, 2.7.1.71, 4.2.1.10, 1.1.1.25
  7-phospho-2-dehydro-3-deoxy-D-arabino-heptonate = 3-dehydroquinate + phosphate [RHEA:21968]
  3-dehydroquinate = 3-dehydroshikimate + H2O [RHEA:21096]
  shikimate + NADP(+) = 3-dehydroshikimate + NADPH + H(+) [RHEA:17737]
  shikimate + ATP = 3-phosphoshikimate + ADP + H(+) [RHEA:13121]
  3-phosphoshikimate + phosphoenolpyruvate = 5-O-(1-carboxyvinyl)-3-phosphoshikimate + phosphate [RHEA:21256]
  Cofactors: Zn(2+)
  Location: Cytoplasm
  Function: The AROM polypeptide catalyzes 5 consecutive enzymatic reactions in prechorismate polyaromatic amino acid biosynthesis.
  Evidence for the pathway: by sequence model
Step 6 of 7: Pentafunctional AROM polypeptide, gene aro1, UniProt Q9P7R0, EC 4.2.3.4, 2.5.1.19, 2.7.1.71, 4.2.1.10, 1.1.1.25
  7-phospho-2-dehydro-3-deoxy-D-arabino-heptonate = 3-dehydroquinate + phosphate [RHEA:21968]
  3-dehydroquinate = 3-dehydroshikimate + H2O [RHEA:21096]
  shikimate + NADP(+) = 3-dehydroshikimate + NADPH + H(+) [RHEA:17737]
  shikimate + ATP = 3-phosphoshikimate + ADP + H(+) [RHEA:13121]
  3-phosphoshikimate + phosphoenolpyruvate = 5-O-(1-carboxyvinyl)-3-phosphoshikimate + phosphate [RHEA:21256]
  Cofactors: Zn(2+)
  Location: Cytoplasm
  Function: The AROM polypeptide catalyzes 5 consecutive enzymatic reactions in prechorismate polyaromatic amino acid biosynthesis.
  Evidence for the pathway: by sequence model
Step 7 of 7: Chorismate synthase, gene SPCC1223.14, UniProt O74413, EC 4.2.3.5
  5-O-(1-carboxyvinyl)-3-phosphoshikimate = chorismate + phosphate [RHEA:21020]
  Cofactors: FMNH2
